D-cellobiono-1,5-lactone + H2O = 4-O-beta-D-glucopyranosyl-D-gluconate + H(+)
Rhea reaction RHEA:59320

Left side:
- D-cellobiono-1,5-lactone [cellobiono-1,5-lactone]: CHEBI:17863; formula C12H20O11, charge 0; SMILES O=C1O[C@H](CO)[C@@H](O[C@@H]2O[C@H](CO)[C@@H](O)[C@H](O)[C@H]2O)[C@H](O)[C@H]1O
- H2O [water]: CHEBI:15377; formula H2O, charge 0; SMILES O
Right side:
- 4-O-beta-D-glucopyranosyl-D-gluconate [cellobionate]: CHEBI:76825; formula C12H21O12, charge -1; SMILES O=C([O-])[C@H](O)[C@@H](O)[C@H](O[C@@H]1O[C@H](CO)[C@@H](O)[C@H](O)[C@H]1O)[C@H](O)CO
- H(+) [hydron]: CHEBI:15378; formula H, charge 1; SMILES [H+]
Reaction SMILES (left to right): O=C1O[C@H](CO)[C@@H](O[C@@H]2O[C@H](CO)[C@@H](O)[C@H](O)[C@H]2O)[C@H](O)[C@H]1O.[H]O[H]>>O=C([O-])[C@H](O)[C@@H](O)[C@H](O[C@@H]1O[C@H](CO)[C@@H](O)[C@H](O)[C@H]1O)[C@H](O)CO.[H+]
Status: approved, chemically balanced.
Comment: This reaction can occur spontaneously.

Literature: PMID:11179980
